Serum metabolomics differentiating pancreatic cancer from new-onset diabetes
Serum metabolomics differentiating pancreatic cancer from new-onset diabetes. Xiangyi He, et al. Oncotarget. 2017 Apr 25;8(17):29116-29124. PMC5438717, Figure 4

(A) Summary of Pathway Analysis. The metabolome view shows all matched pathways according to the P values from pathway enrichment analysis and pathway impact values from pathway topology analysis. Pathway view of involved pathways with the highest original P value calculated from the enrichment analysis: (B) valine, leucine, and isoleucine degradation (metabolites marked with red color are C00164/acetoacetic acid, C00123/leucine, C00407/isoleucine, C00183/valine); (C) sphingolipid metabolism (metabolites marked with red color are C01921/glycocholic acid, C00695/cholic acid, C05466/chenodeoxycholic acid glycine conjugate, C05122/taurocholic acid); (D) primary bile acid biosynthesis (metabolites marked with red color are C02934/3-keto-sphingosine, C06124/C16 sphingosine-1-phosphate, C01120/sphingosine-1-phosphate).
